CDP-1,2-dianteisopentadecanoylglycerol (cpd15687) in ModelSEED biochemistry

formula C42H75N3O15P2, charge -2, mass 923.0

Formed in:
- CTP + 1,2-dianteisopentadecanoyl-sn-glycerol 3-phosphate <=> PPi + CDP-1,2-dianteisopentadecanoylglycerol (rxn10224, EC 2.7.7.41)
Consumed in:
- L-Serine + CDP-1,2-dianteisopentadecanoylglycerol <=> CMP + 2 H+ + Dianteisopentadecanoylphosphatidylserine (rxn10230, EC 2.7.8.8)
- Glycerol-3-phosphate + CDP-1,2-dianteisopentadecanoylglycerol <=> CMP + Dianteisopentadecanoylphosphatidylglycerophosphate (rxn10263, EC 2.7.8.5)